Ligand: AJ-292
Type: synthetic organic

Targets:
1. ADGRL2 [ADGRL2] (antagonist; pKi 7.7; human)
2. ADGRL2 [ADGRL2] (antagonist; pIC50 7.7; human)